hydroxyhydroquinone
Homo sapiens, Comparative Toxicogenomics Database, MeSH C013038

Hydroxyhydroquinone results in increased expression of mRNA:
- ACTA2, ADM, ANKRD30BP2, ANP32AP1, ANXA1, ANXA3, AQP7, ASB9P1, BCRP3, BRDTP1, C9, CAMTA1-AS3, CASP4, CCL11, CCN1, CCN2, CD68, CDKN2B, CEMIP, CEP126, CROCCP2, CRYBG1, CYP1A1, CYP2C18, DDIT3, DEFB115, DEFB117, DIO3, DKK1, DUSP5, DUSP6, EMP1, EPGN, EPS8, ERRFI1, ERVMER61-1, ETV4, FAM217A, FOSB, FOSL1, FTH1, GADD45A, GADD45B, GBP3, GDF15, GGACT, GK2, GPR87, GSTA2, H2BC18, H3C1, H3C10, H4C2, HBEGF, HLA-DQB1-AS1, IER3, IER5, IFNA17, IFNA21, IL33R, ITGA2, KLRC3, KRTAP19-4, KRTAP19-7, KRTAP4-12, KRTAP9-3, LINC00624, LINC00636, LINC01099, LINC01149, LINC01442, LINC01550, LINC01607, LINC01740, LINC01766, LINC01788, LINC02104, LINC02161, LINC02825, LINC02862, LSMEM1, MAFB, MC3R, MIR1255B1, MIR1302-4, MIR1302-7, MIR21, MIR29A, MIR3119-1, MIR3184, MIR3189, MIR3913-2, MIR3974, MIR425, MIR4279, MIR4306, MIR4436A, MIR4439, MIR449C, MIR450A1, MIR450A2, MIR4520-2, MIR4643, MIR4692, MIR4718, MIR4774, MIR4803, MIR517C, MIR518D, MIR521-1, MIR548AG2, MIR548AK, MIR616, MIR617, MIRLET7F2, MMP12, MUC13, NANOGNB, NFKBIZ, NIBAN1, NPAS2, NTN4, OR1L4, OR2T29, OR2T4, OR4F6, OR56B1, OR5AK4P, OR5D18, OR5K3, OR6C2, OR7E12P, OR7E37P, OTUD1, PGM5P4-AS1, PLAUR, PMAIP1, PPP1R15A, PRICKLE4, PSG7, PTGS2, RGMB-AS1, RN7SK, RND3, RNU11, RNU5A-1, RNU5B-1, RNU6ATAC, RNVU1-19, ROCK1P1 (PMID 39245080)
- RPL23AP87, SAT1, SCARNA10, SCARNA11, SCARNA14, SCARNA15, SCARNA20, SCARNA22, SCARNA27, SCARNA3, SCARNA4, SCARNA5, SCARNA6, SCARNA7, SCARNA8, SERPINE2, SLC7A11, SLPI, SNHG14, SNHG27, SNORA10, SNORA10B, SNORA11, SNORA12, SNORA14B, SNORA1B, SNORA28, SNORA2A, SNORA2C, SNORA31, SNORA33, SNORA36B, SNORA37, SNORA38, SNORA38B, SNORA3B, SNORA46, SNORA50C, SNORA54, SNORA5A, SNORA60, SNORA63C, SNORA64, SNORA65, SNORA71B, SNORA71D, SNORA72, SNORA74A, SNORA75, SNORA80B, SNORA80E, SNORA9, SNORD104, SNORD105, SNORD114-19, SNORD114-28, SNORD115-2, SNORD116-11, SNORD116-27, SNORD14E, SNORD28B, SNORD3D, SNORD62A, SNORD66, SNORD71, SNORD83A, SNORD88A, SNORD92, SPAG11B, SPATA1, SPRY4, SQOR, SRGN, THBS1, TIPARP, TMEM156, TRAJ17, TRIM64C, TVP23B, UGT2B4, VTRNA1-1, VTRNA1-2, VTRNA2-1, WAKMAR2, WFDC21P, YPEL5, ZFP36, ZNF100, ZNF230, ZNF582, ZNF847P (PMID 39245080)
- ABCC1, ACLY, AREL1, BACH1, CTTN, CYP1B1, CYP27A1, DNAJB1, ERO1A, EVA1B, FDXR, GABPB2, GGA1, GNAZ, GP1BB, H2AC18, H2BC8, HES1, HSP90AA1, HSPA1A, HSPA1B, ITGA2B, ITGB3, JARID2, KEAP1, NCK2, PHLDA1, PLIN2, PPP1R12A, PRUNE1, RAB22A, SH3BP2, TMEM158, TNF, TTLL4, TXNRD1 (PMID 17572062)
- ATF3, BCL3, BIRC3, CCL4, CHAC1, CXCL2, CXCL3, CXCL8, DDIT4, EGR1, HMOX1, JUN, KLF2, KLHDC7B, NFKBIA, RELB, SESN2, TNFAIP6 (PMID 24530881)
- NEU3 (PMID 23776099)

Hydroxyhydroquinone results in decreased expression of mRNA:
- ACACA, ARMH1, ATOH8, BRINP3, CACNB2, CCDC54, CCR8, CELSR2, CENPE, CLEC18C, CPS1-IT1, CTC1, EEIG2, ESRP2, FAM223B, FASN, FGF7P6, GLP2R, GOLGA8J, GXYLT2, H1-5, H2AC13, H2BC14, H3C8, HEG1, HSPB7, ID3, IFNA14, IGHG1, IRF7, KIAA0825, KLRG1, KRT72, LGALS13, LILRA6, LINC00473, LINC01087, LINC01429, LINC01881, LINC02031, LINC02291, LINC02783, LINC02808, LSS, LYPLA2P2, MAMDC2, MAP2K6, MAPK4, MIR1234, MIR29B2, MIR301B, MIR3134, MIR3142, MIR376B, MIR4267, MIR4293, MIR4295, MIR4297, MIR4477A, MIR4490, MIR4521, MIR4659A, MIR4765, MIR486-2, MIR548X2, MIR580, MIR891A, MIR9-3, MLXIP, MRPL42P5, MYLK3, MYO1F, NEAT1, NHS, NPTX1, NPY4R, NR4A3, OLFML1, OR10G4, OR1D5, P2RX6P, PAGE2, PEG10, PGA3, PIEZO2, PIK3C2B, PPDPFL, PRG4, PRSS59P, RHOV, SATL1, SCD, SDIM1, SEMA6D, SH2B2, SLC44A2, SLC4A9, SORBS2, SORBS2-AS1, SORCS2, SREBF1, TBXA2R, TMEM191C, TNP1, ZNF681, ZNF733P, ZNF93, ZXDA, ZXDB (PMID 39245080)
- ANKRD19P, DGAT2, ENG, LINGO3, NANOS1, NANP, PDE11A, POLR1G, PRDM12, PRTN3, PTPN3, RILP, RTN4R, SCIMP, STEAP3, TLR9, TNFRSF8, TTTY13, ZBTB42 (PMID 24530881)
- ADSL, ARL6IP5, EIF3A, EIF3L, HLA-DPA1, HLA-DPB1, KCND1, RPL15, RPL5, SERPINF1, SORL1, SRSF9 (PMID 17572062)
- GATA2 (PMID 21414390)
- ST3GAL3 (PMID 23776099)

Hydroxyhydroquinone results in decreased expression of protein:
- CAT, FBL, MFN1, OPA1, SQSTM1 (PMID 39245080)
- GYPA, TFRC (PMID 21414390)

Hydroxyhydroquinone affects the expression of protein:
- CCL11, CCL2, CCL3, CCL4, CCL5, CXCL8 (PMID 17572062)

Hydroxyhydroquinone results in increased expression of protein:
- DNM1L, SOD1, SOD2 (PMID 39245080)
- FAS, FASLG (PMID 23776099)
- IL6 (PMID 17572062)

Hydroxyhydroquinone results in increased activity of protein:
- CASP3, CASP8, CASP9 (PMID 23776099)

Hydroxyhydroquinone affects the methylation of promoter:
- GATA1 (PMID 30327826)

Hydroxyhydroquinone results in decreased activity of protein:
- TOP2A (PMID 7586126)

Interactions in context:
- 4-aminobenzhydrazide inhibits the reaction [hydroxyhydroquinone results in decreased expression of ANKRD19P mRNA] (PMID 24530881)
- 4-aminobenzhydrazide inhibits the reaction [hydroxyhydroquinone results in increased expression of ATF3 mRNA] (PMID 24530881)
- 4-aminobenzhydrazide inhibits the reaction [hydroxyhydroquinone results in increased expression of BCL3 mRNA] (PMID 24530881)
- 4-aminobenzhydrazide inhibits the reaction [hydroxyhydroquinone results in increased expression of BIRC3 mRNA] (PMID 24530881)
- 4-aminobenzhydrazide inhibits the reaction [hydroxyhydroquinone results in increased expression of CCL4 mRNA] (PMID 24530881)
- 4-aminobenzhydrazide inhibits the reaction [hydroxyhydroquinone results in increased expression of CHAC1 mRNA] (PMID 24530881)
- hydroxyhydroquinone promotes the reaction [[CSF1R protein co-treated with Lipopolysaccharides] results in increased abundance of Nitric Oxide] (PMID 7884313)
- 4-aminobenzhydrazide inhibits the reaction [hydroxyhydroquinone results in increased expression of CXCL2 mRNA] (PMID 24530881)
- 4-aminobenzhydrazide inhibits the reaction [hydroxyhydroquinone results in increased expression of CXCL3 mRNA] (PMID 24530881)
- 4-aminobenzhydrazide inhibits the reaction [hydroxyhydroquinone results in increased expression of CXCL8 mRNA] (PMID 24530881)
- [CYP2E1 protein affects the metabolism of Benzene] which affects the chemical synthesis of hydroxyhydroquinone (PMID 15051535)
- 4-aminobenzhydrazide inhibits the reaction [hydroxyhydroquinone results in increased expression of DDIT4 mRNA] (PMID 24530881)
- 4-aminobenzhydrazide inhibits the reaction [hydroxyhydroquinone results in decreased expression of DGAT2 mRNA] (PMID 24530881)
- 4-aminobenzhydrazide inhibits the reaction [hydroxyhydroquinone results in increased expression of EGR1 mRNA] (PMID 24530881)
- 4-aminobenzhydrazide inhibits the reaction [hydroxyhydroquinone results in decreased expression of ENG mRNA] (PMID 24530881)
- hydroxyhydroquinone inhibits the reaction [Hemin results in increased expression of GATA1 mRNA] (PMID 21414390)
- hydroxyhydroquinone promotes the reaction [Hemin results in decreased expression of GATA2 mRNA] (PMID 21414390)
- Decitabine inhibits the reaction [hydroxyhydroquinone inhibits the reaction [Hemin results in increased expression of HBB mRNA]] (PMID 30327826)
- hydroxyhydroquinone inhibits the reaction [Hemin results in increased expression of HBB mRNA] (PMID 21414390, 30327826)
- trichostatin A inhibits the reaction [hydroxyhydroquinone inhibits the reaction [Hemin results in increased expression of HBB mRNA]] (PMID 30327826)
- hydroxyhydroquinone inhibits the reaction [Hemin results in increased expression of HMBS mRNA] (PMID 21414390)
- 4-aminobenzhydrazide inhibits the reaction [hydroxyhydroquinone results in increased expression of HMOX1 mRNA] (PMID 24530881)
- hydroxyhydroquinone inhibits the reaction [[Tetradecanoylphorbol Acetate co-treated with Ionomycin] results in increased expression of IL10 protein] (PMID 17572062)
- 4-aminobenzhydrazide inhibits the reaction [hydroxyhydroquinone results in increased expression of JUN mRNA] (PMID 24530881)
- 4-aminobenzhydrazide inhibits the reaction [hydroxyhydroquinone results in increased expression of KLF2 mRNA] (PMID 24530881)
- 4-aminobenzhydrazide inhibits the reaction [hydroxyhydroquinone results in increased expression of KLHDC7B mRNA] (PMID 24530881)
- 4-aminobenzhydrazide inhibits the reaction [hydroxyhydroquinone results in decreased expression of LINGO3 mRNA] (PMID 24530881)
- 4-aminobenzhydrazide inhibits the reaction [hydroxyhydroquinone results in decreased expression of NANOS1 mRNA] (PMID 24530881)
- 4-aminobenzhydrazide inhibits the reaction [hydroxyhydroquinone results in decreased expression of NANP mRNA] (PMID 24530881)
- hydroxyhydroquinone inhibits the reaction [Hemin results in increased expression of NFE2 mRNA] (PMID 21414390)
- 4-aminobenzhydrazide inhibits the reaction [hydroxyhydroquinone results in increased expression of NFKBIA mRNA] (PMID 24530881)
- 4-aminobenzhydrazide inhibits the reaction [hydroxyhydroquinone results in decreased expression of PDE11A mRNA] (PMID 24530881)
- 4-aminobenzhydrazide inhibits the reaction [hydroxyhydroquinone results in decreased expression of POLR1G mRNA] (PMID 24530881)
- 4-aminobenzhydrazide inhibits the reaction [hydroxyhydroquinone results in decreased expression of PRDM12 mRNA] (PMID 24530881)
- 4-aminobenzhydrazide inhibits the reaction [hydroxyhydroquinone results in decreased expression of PRTN3 mRNA] (PMID 24530881)
- 4-aminobenzhydrazide inhibits the reaction [hydroxyhydroquinone results in decreased expression of PTPN3 mRNA] (PMID 24530881)
- 4-aminobenzhydrazide inhibits the reaction [hydroxyhydroquinone results in increased expression of RELB mRNA] (PMID 24530881)
- 4-aminobenzhydrazide inhibits the reaction [hydroxyhydroquinone results in decreased expression of RILP mRNA] (PMID 24530881)
- 4-aminobenzhydrazide inhibits the reaction [hydroxyhydroquinone results in decreased expression of RTN4R mRNA] (PMID 24530881)
- 4-aminobenzhydrazide inhibits the reaction [hydroxyhydroquinone results in decreased expression of SCIMP mRNA] (PMID 24530881)
- 4-aminobenzhydrazide inhibits the reaction [hydroxyhydroquinone results in increased expression of SESN2 mRNA] (PMID 24530881)
- 4-aminobenzhydrazide inhibits the reaction [hydroxyhydroquinone results in decreased expression of STEAP3 mRNA] (PMID 24530881)
- hydroxyhydroquinone promotes the reaction [Hemin results in decreased expression of TFRC mRNA] (PMID 21414390)
- 4-aminobenzhydrazide inhibits the reaction [hydroxyhydroquinone results in decreased expression of TLR9 mRNA] (PMID 24530881)
- 4-aminobenzhydrazide inhibits the reaction [hydroxyhydroquinone results in increased expression of TNFAIP6 mRNA] (PMID 24530881)
- 4-aminobenzhydrazide inhibits the reaction [hydroxyhydroquinone results in decreased expression of TNFRSF8 mRNA] (PMID 24530881)
- 4-aminobenzhydrazide inhibits the reaction [hydroxyhydroquinone results in decreased expression of TTTY13 mRNA] (PMID 24530881)
- 4-aminobenzhydrazide inhibits the reaction [hydroxyhydroquinone results in decreased expression of ZBTB42 mRNA] (PMID 24530881)

Effects on cell and tissue processes:
- 4-aminobenzhydrazide inhibits the reaction [hydroxyhydroquinone results in increased apoptotic process], in HL-60 Cells (PMID 24530881)
- Acetylcysteine inhibits the reaction [hydroxyhydroquinone results in increased apoptotic process], in K562 Cells (PMID 23776099)
- benzoylcarbonyl-aspartyl-glutamyl-valyl-aspartyl-fluoromethyl ketone inhibits the reaction [hydroxyhydroquinone results in increased apoptotic process], in K562 Cells (PMID 23776099)
- benzyloxycarbonyl-isoleucyl-glutamyl-threonyl-aspartic acid fluoromethyl ketone inhibits the reaction [hydroxyhydroquinone results in increased apoptotic process], in K562 Cells (PMID 23776099)
- benzyloxycarbonyl-leucyl-glutamyl-histidyl-aspartic acid fluoromethyl ketone inhibits the reaction [hydroxyhydroquinone results in increased apoptotic process], in K562 Cells (PMID 23776099)
- hydroxyhydroquinone results in increased apoptotic process, in HL-60 Cells (PMID 24530881)
- hydroxyhydroquinone results in increased apoptotic process, in K562 Cells (PMID 23776099)
- MPO mutant form inhibits the reaction [hydroxyhydroquinone results in increased apoptotic process], in HL-60 Cells (PMID 24530881)
- hydroxyhydroquinone affects ATP metabolic process, in HeLa Cells (PMID 39245080)
- [hydroxyhydroquinone affects ATP metabolic process] which results in decreased abundance of Adenosine Triphosphate, in HeLa Cells (PMID 39245080)
- Acetylcysteine inhibits the reaction [hydroxyhydroquinone results in decreased cell population proliferation], in K562 Cells (PMID 23776099)
- hydroxyhydroquinone results in decreased cell population proliferation, in K562 Cells (PMID 23776099)
- hydroxyhydroquinone affects cellular calcium ion homeostasis, in HeLa Cells (PMID 39245080)
- [hydroxyhydroquinone affects cellular calcium ion homeostasis] which results in increased abundance of Calcium, in HeLa Cells, Intracellular Space (PMID 39245080)
- hydroxyhydroquinone results in decreased cellular metabolic process, in HeLa Cells (PMID 39245080)
- hydroxyhydroquinone affects DNA methylation on cytosine within a CG sequence, in K562 Cells (PMID 30327826)
- [hydroxyhydroquinone affects DNA methylation on cytosine within a CG sequence] which affects the methylation of GATA1 promoter, in K562 Cells (PMID 30327826)
- [hydroxyhydroquinone affects mitotic cell cycle process] which results in increased G2/M transition of mitotic cell cycle, in HeLa Cells (PMID 39245080)
- Decitabine inhibits the reaction [hydroxyhydroquinone inhibits the reaction [Hemin results in increased hemoglobin biosynthetic process]], in K562 Cells (PMID 30327826)
- hydroxyhydroquinone inhibits the reaction [Hemin results in increased hemoglobin biosynthetic process], in K562 Cells (PMID 30327826)
- trichostatin A inhibits the reaction [hydroxyhydroquinone inhibits the reaction [Hemin results in increased hemoglobin biosynthetic process]], in K562 Cells (PMID 30327826)
- hydroxyhydroquinone results in decreased mitochondrion organization, in HeLa Cells, Mitochondria (PMID 39245080)
- hydroxyhydroquinone affects mitotic cell cycle process, in HeLa Cells (PMID 39245080)
- hydroxyhydroquinone results in increased necrotic cell death, in HeLa Cells (PMID 39245080)
- hydroxyhydroquinone affects reactive oxygen species metabolic process, in K562 Cells (PMID 23776099)
- hydroxyhydroquinone results in increased reactive oxygen species metabolic process, in HeLa Cells (PMID 39245080)
- [hydroxyhydroquinone results in increased reactive oxygen species metabolic process] which results in increased abundance of Reactive Oxygen Species, in HeLa Cells (PMID 39245080)
- hydroxyhydroquinone affects regulation of mitochondrial membrane potential, in K562 Cells (PMID 23776099)
